Possible Homo sapiens genes, matched automatically to the figure's text: CDA, CA1, CD4, CD7, CD44, CD24, CD19, CD22, CD14, IL3, CD34, CD33, TPO, CDS1, ICE1, CD37

Caption: Hematopoietic cell lineage signaling pathway in the male and female groups. (A) Hematopoietic cell lineage signaling pathway map in the male group. Genes indicated in red were upregulated in the male group and those in gray were not differentially expressed. (B) Hematopoietic cell lineage signaling pathway map in the female group. Genes in red were upregulated in females and those in gray were not significantly differentially expressed. NK, natural killer; HSC, hematopoietic stem cell; CFU, colony-forming units; CFU-GM, CFU-granulocyte, macrophage; BFU, burst-forming unit; IL, interleukin; Ig, immunoglobulin, GEMM, granulocyte, erythrocyte, monocyte and megakaryocyte; CFU-MK, CFU-megakaryocyte.
Paper: Influence of neonatal gender on cord blood CD34+ cell amplification and gene expression. Liping Zhou, et al. Exp Ther Med. 2019 Jul;18(1):105-118. PMC6566080, Figure 8
Pathway figure: Hematopoietic cell lineage signaling pathway in the male and female groups
